Pathway figure: STAT3 pathway and IL6/STAT3/S1PR1 amplification loop in IBD-CRC
Paper: Genomic and molecular alterations in human inflammatory bowel disease-associated colorectal cancer. Marie Muller, et al. United European Gastroenterol J. 2020 Jul;8(6):675-684. PMC7437079, F3
Text mining of the figure suggests these Homo sapiens genes: SOCS3, S1PR1, STAT3, IL22, IL6
